superpathway of L-threonine metabolism

18 reactions in ModelSEED biochemistry, ordered through shared intermediates.

1. L-threonine acetaldehyde-lyase (glycine-forming) (rxn00541): L-Threonine <=> Glycine + Acetaldehyde. EC 4.1.2.5; dG'0 2.5 +/- 0.0 kcal/mol (openTECR)
2. acetaldehyde:NAD+ oxidoreductase (CoA-acetylating) (rxn00171): NAD + CoA + Acetaldehyde <=> NADH + Acetyl-CoA + H+. EC 1.2.1.10; dG'0 -4.9 +/- 0.6 kcal/mol (openTECR)
3. Acetyl-CoA:glycine C-acetyltransferase (rxn00274): Acetyl-CoA + Glycine <=> CoA + L-2-Amino-acetoacetate. EC 2.3.1.29; dG'0 8.8 +/- 0.6 kcal/mol (eQuilibrator)
4. R03758 (rxn02666): H+ + L-2-Amino-acetoacetate => CO2 + Aminoacetone. dG'0 -3.1 +/- 0.9 kcal/mol (Group contribution)
5. aminoacetone:oxygen oxidoreductase(deaminating) (rxn01833): H2O + O2 + Aminoacetone => NH3 + H2O2 + 2-Oxopropanal. EC 1.4.3.21, 1.4.3.4; dG'0 -21.6 +/- 0.9 kcal/mol (Group contribution)
6. ATP:propanoate phosphotransferase (rxn00985): ATP + Propionate <=> ADP + Propionyl phosphate. EC 2.7.2.1, 2.7.2.15; dG'0 8.2 +/- 0.7 kcal/mol (eQuilibrator)
7. propanoyl-CoA:phosphate propanoyltransferase (rxn00670): Phosphate + Propionyl-CoA <=> CoA + Propionyl phosphate. EC 2.3.1.-, 2.3.1.222, 2.3.1.8
8. L-threonine:NAD+ oxidoreductase (rxn01068): NAD + L-Threonine <=> NADH + H+ + L-2-Amino-acetoacetate. EC 1.1.1.103; dG'0 8.7 +/- 0.7 kcal/mol (eQuilibrator)
9. L-Isoleucine:2-oxoglutarate aminotransferase (rxn01575): 2-Oxoglutarate + L-Isoleucine <=> L-Glutamate + 3MOP. EC 2.6.1.42
10. ATP:L-threonine O-phosphotransferase (rxn04386): ATP + L-Threonine <=> ADP + H+ + L-Threonine phosphate. EC 2.7.1.-, 2.7.1.177; dG'0 1.1 +/- 0.7 kcal/mol (eQuilibrator)
11. L-threonine-O-3-phosphate carboxy-lyase (rxn04385): H+ + L-Threonine phosphate => CO2 + (R)-1-Aminopropan-2-yl phosphate. EC 4.1.1.81; dG'0 -3.1 +/- 1.1 kcal/mol (Group contribution)
12. propanoyl-CoA:formate C-propanoyltransferase (rxn04794): CoA + 2-Oxobutyrate <=> Formate + Propionyl-CoA. EC 2.3.1.-, 2.3.1.54
13. pyruvate:2-oxobutanoate acetaldehydetransferase (decarboxylating) (rxn08043): Pyruvate + H+ + 2-Oxobutyrate => CO2 + 2-Aceto-2-hydroxybutanoate. EC 2.2.1.6; dG'0 -10.6 +/- 1.2 kcal/mol (Group contribution)
14. ketol-acid reductoisomerase (2-Acetolactate) (rxn08764): NADPH + H+ + 2-Aceto-2-hydroxybutanoate <=> NADP + 2,3-Dihydroxy-3-methylvalerate. EC 1.1.1.86; dG'0 -6.4 +/- 0.3 kcal/mol (eQuilibrator)
15. (R)-2,3-Dihydroxy-3-methylpentanoate hydro-lyase (rxn03437): 2,3-Dihydroxy-3-methylvalerate => H2O + 3MOP. EC 4.2.1.9; dG'0 -6.8 +/- 0.4 kcal/mol (eQuilibrator)
16. unnamed reaction (rxn43798): NH3 + 2-Oxobutyrate => H2O + 2-iminobutanoate. EC 3.5.99.10
17. unnamed reaction (rxn45899): L-Threonine <=> H2O + 2-Aminobut-2-enoate
18. unnamed reaction (rxn47659): 2-Aminobut-2-enoate => 2-iminobutanoate

Classes: L-threonine Degradation; Proteinogenic Amino Acid Degradation; Amino Acid Degradation; Degradation/Utilization/Assimilation

Contains: aminopropanol phosphate biosynthesis I; glycine biosynthesis IV; L-isoleucine biosynthesis I (from threonine); L-threonine degradation I; L-threonine degradation II; L-threonine degradation III (to methylglyoxal); L-threonine degradation IV